Organism: Roseovarius nubinhibens ISM
Source: RegPrecise 3
Regulator type: RNA regulatory element
Size: 1 genes in 1 operons
Method: comparative genomics reconstruction; positions are relative to the first gene's start codon

Regulated operons:
- rpsO. Element: AGGACCCTGCTGGAC... at -63 (score 18.2). Genes: rpsO (ISM_06390): SSU ribosomal protein S15p (S13e).

Regulon: S15 regulon
Biological process: Ribosome biogenesis
Regulator family: RF00114
Regulog: S15 - Rhodobacterales
